Pathway: (R)-pantothenate biosynthesis
Organism: Variovorax paradoxus (strain S110)

Class: Cofactor biosynthesis

Sub-pathway: (R)-pantothenate from (R)-pantoate and beta-alanine
Step 1 of 1: Pantothenate synthetase, gene panC (Vapar_4094), UniProt C5CWV0, EC 6.3.2.1
  (R)-pantoate + beta-alanine + ATP = (R)-pantothenate + AMP + diphosphate + H(+) [RHEA:10912]
  Location: Cytoplasm
  Function: Catalyzes the condensation of pantoate with beta-alanine in an ATP-dependent reaction via a pantoyl-adenylate intermediate.
  Evidence for the pathway: by sequence model
